Reaction: Vinyl butyrate + H2O = butanoate + PVA
Not balanced or not checked.
Compounds:
- Vinyl butyrate (MNXM169413; sabiorkM:28991), C6H10O2, charge 0, SMILES C=COC(=O)CCC
- H2O (WATER; mnx:WATER), H2O, charge 0, SMILES [H]O[H]
- butanoate (MNXM458; chebi:17968), C4H7O2, charge -1, SMILES CCCC(=O)[O-]
- PVA (MNXM734301; seedM:cpd11793)

The same reaction in each source database:
- SABIO-RK: H2O + Vinyl butyrate = Butanoate + Polyvinyl alcohol

Names: carboxylesterase
EC numbers: 3.1.1.1 (carboxylesterase)
Source identifiers: SABIO-RK 13573
MetaNetX MNXR132144
